bisphenol A
Diaphanosoma celebensis, Comparative Toxicogenomics Database, MeSH C006780

Bisphenol A results in increased expression of mRNA:
- ECR, USP (PMID 31030948)

Bisphenol A results in increased expression of mRNA alternative form:
- ECR (PMID 31030948)

Effects on cell and tissue processes:
- bisphenol A results in decreased hatching, in Body Regions (PMID 36087704)
- bisphenol A affects nuclear receptor activity, in Tissues (PMID 36087704)
- [bisphenol A affects nuclear receptor activity] which affects the susceptibility to Ecdysteroids, in Tissues (PMID 36087704)
- [bisphenol A affects nuclear receptor activity] which affects the susceptibility to Juvenile Hormones, in Tissues (PMID 36087704)
- bisphenol A results in increased positive regulation of brood size (PMID 36087704)
